OPN1LW
Organism: Homo sapiens
Identifier: P04000
Protein name: Long-wave-sensitive opsin 1

Regulation collected from pathway and interaction resources:
1. Signalling regulators without a cited paper, each inhibits OPN1LW: GRK1, GRK7 [Wang]
2. MEF2C (Myocyte-specific enhancer factor 2C) represses transcription of OPN1LW [Pavlidis2021; PMID 21715356]

Intercellular roles and location: cell surface, extracellular, plasma membrane transmembrane, receptor, transmembrane